Organism: Rattus norvegicus
Source: iPTMnet
Note: the organism is that of the substrates

Substrates (phosphorylation sites) (12):
- Nol3 (nucleolar protein 3): T149 (UniProt); PMID 12191471
- Card9 (caspase recruitment domain family, member 9): T531 (UniProt); T533 (UniProt); PMID 17936701
- Slc18a2 (solute carrier family 18 member A2): S512 (UniProt); S514 (UniProt); PMID 22673903
- Dcx (doublecortin): S115 (UniProt); PMID 14741102
- Polr2f (RNA polymerase II, I and III subunit F): S2 (UniProt); PMID 10393248
- Eef1d (eukaryotic translation elongation factor 1 delta): S162 (UniProt); PMID 16641100
- Cabs1 (calcium binding protein, spermatid associated 1): T280 (UniProt); PMID 19271754
- Pcyt1a (phosphate cytidylyltransferase 1A, choline): S362 (UniProt); PMID 22673903
- Rgs19 (regulator of G-protein signaling 19): S24 (UniProt); PMID 10760275
- Irs1 (insulin receptor substrate 1): S99 (UniProt); T502 (UniProt); PMID 8349691
- Unc119 (unc-119 lipid binding chaperone): S37 (UniProt); S39 (UniProt); S41 (UniProt); PMID 22673903
- Dspp (dentin sialophosphoprotein): S292 (UniProt); PMID 11042175

Enzyme: CK2
